Relations of Homo sapiens DSCR8 in Comparative Toxicogenomics Database, through Pathway Commons

DSCR8 is affected by Arsenic [PMID 25304211]; benzo[a]pyrene [PMID 27901495]; propanal [PMID 26079696]; silicon dioxide [PMID 25895662]; valproic acid [PMID 23179753].